Reaction: NADPH + Fe(III)-mycobactin <-> H+ + NADP+ + Fe2+ + Mycobactin (SABIO-RK)

Mycobacterium thermoresistibile: Linked to the hydrolysis of a nucleoside triphosphate (EC 7.2.2), irtA (G7CBF5). Source: The ABC exporter IrtAB imports and reduces mycobacterial siderophores (PMID 32296173).
  - NADPH + Fe(III)-mycobactin => NADP+ + Fe2+ + H+ + Mycobactin; rate law Michaelis-Menten; recombinant; 37 °C; concentration(unknown compound) 5e-06 M, Km(Fe(III)-mycobactin) 0.000185 M, concentration(NADPH) 0.002 M, concentration(Fe(III)-mycobactin) 2.5e-05 to 0.0002 M